A biosynthetic gene cluster
Organism: Sorghum bicolor (NCBI taxon 4558)
Biosynthetic class: saccharide
Locus: CM000760.1, positions 1058885-1163330
Annotation: completeness unknown, quality questionable.

Genes, in cluster order
- SORBIDRAFT_01g001180 (EER93095.1): hypothetical protein. predicted role: biosynthetic, additional; domains p450
- SORBIDRAFT_01g001190 (EER93096.1): hypothetical protein
- SORBIDRAFT_01g001200 (EER93097.1): hypothetical protein. predicted role: biosynthetic, additional; domains p450
- SORBIDRAFT_01g001210 (EER90515.1): hypothetical protein
- SORBIDRAFT_01g001220 (EER90516.1): hypothetical protein. predicted role: biosynthetic, additional

References: PMID 21707799

This cluster makes dhurrin (MIBiG BGC0000798).

Compounds
- dhurrin: C14H17NO7, 311.1005 Da; SMILES C1=CC(=CC=C1[C@@H](C#N)O[C@H]2[C@@H]([C@H]([C@@H]([C@H](O2)CO)O)O)O)O; database ids pubchem:161355